Reaction: S-adenosyl-L-homocysteine (MNXM1102167) + methylconiine (MNXM733664) = S-adenosyl-L-methionine (MNXM1363767) + (+)-coniine (MNXM6484)
Mass and charge balanced.
Compounds:
- S-adenosyl-L-homocysteine (MNXM1102167; chebi:57856), C14H20N6O5S, charge 0, SMILES NC1=NC=NC2=C1N=CN2[C@@H]1O[C@H](CSCC[C@H]([NH3+])C(=O)[O-])[C@@H](O)[C@H]1O
- methylconiine (MNXM733664; metacycM:CPD-9426), C9H20N, charge 1, SMILES CCC[C@@H]1CCCC[NH+]1C
- S-adenosyl-L-methionine (MNXM1363767; chebi:59789), C15H23N6O5S, charge 1, SMILES C[S+](CC[C@H]([NH3+])C(=O)[O-])C[C@H]1O[C@@H](N2C=NC3=C2N=CN=C3N)[C@H](O)[C@@H]1O
- (+)-coniine (MNXM6484; chebi:28322), C8H17N, charge 0, SMILES CCC[C@H]1CCCCN1

The same reaction in each source database:
- MetaCyc: S-adenosyl-L-methionine + coniine => H+ + methylconiine + S-adenosyl-L-homocysteine
- ModelSEED: S-Adenosyl-L-methionine + Coniine = S-Adenosyl-homocysteine + H+ + (+)-N-Methylconiine

Names: RXN-8983.c
EC numbers: 2.1.1
Source identifiers: MetaCyc RXN-8983, ModelSEED rxn25281
MetaNetX MNXR122571
